Reaction: a reduced two electron carrier (MNXM36) + 4-nitrobenzaldehyde (MNXM8151) = 4-nitrobenzyl alcohol (MNXM8153) + Acceptor (MNXM8975)
Not balanced or not checked.
Compounds:
- a reduced two electron carrier (MNXM36; metacycM:Donor-H2), H4*, charge 0, SMILES [H][*]([H])([H])[H]
- 4-nitrobenzaldehyde (MNXM8151; chebi:66926), C7H5NO3, charge 0, SMILES O=CC1=CC=C([N+](=O)[O-])C=C1
- 4-nitrobenzyl alcohol (MNXM8153; chebi:41214), C7H7NO3, charge 0, SMILES O=[N+]([O-])C1=CC=C(CO)C=C1
- Acceptor (MNXM8975; keggC:C00028)

The same reaction in each source database:
- ModelSEED: Acceptor + 4-nitrobenzyl alcohol = 4-nitrobenzaldehyde + Donor-H2

Names: R362-RXN.c
EC numbers: 1.1.99.-
Source identifiers: ModelSEED rxn20712
MetaNetX MNXR175701
